Left side:
- CMP-N-acetyl-beta-neuraminate [CMP-N-acetyl-β-neuraminate(2−)]: CHEBI:57812; formula C20H29N4O16P, charge -2; SMILES CC(=O)N[C@H]1[C@H]([C@H](O)[C@H](O)CO)O[C@](OP(=O)([O-])OC[C@H]2O[C@@H](n3ccc(N)nc3=O)[C@H](O)[C@@H]2O)(C(=O)[O-])C[C@@H]1O
- acetyl-CoA [acetyl-CoA(4−)]: CHEBI:57288; formula C23H34N7O17P3S, charge -4; SMILES CC(=O)SCCNC(=O)CCNC(=O)[C@H](O)C(C)(C)COP(=O)([O-])OP(=O)([O-])OC[C@H]1O[C@@H](n2cnc3c(N)ncnc32)[C@H](O)[C@@H]1OP(=O)([O-])[O-]
Right side:
- CMP-N-acetyl-7-O-acetyl-beta-neuraminate [CMP-N-β-acetyl-7-O-acetylneuraminate(2−)]: CHEBI:229976; formula C22H31N4O17P, charge -2; SMILES CC(=O)N[C@H]1[C@H]([C@H](OC(C)=O)[C@H](O)CO)O[C@](OP(=O)([O-])OC[C@H]2O[C@@H](n3ccc(N)nc3=O)[C@H](O)[C@@H]2O)(C(=O)[O-])C[C@@H]1O
- CoA [coenzyme A(4−)]: CHEBI:57287; formula C21H32N7O16P3S, charge -4; SMILES CC(C)(COP(=O)([O-])OP(=O)([O-])OC[C@H]1O[C@@H](n2cnc3c(N)ncnc32)[C@H](O)[C@@H]1OP(=O)([O-])[O-])[C@@H](O)C(=O)NCCC(=O)NCCS
Reaction SMILES (left to right): [H][C@@]1([C@H](O)[C@H](O)CO)O[C@](OP(=O)([O-])OC[C@H]2O[C@@H](N3C=CC(N)=NC3=O)[C@H](O)[C@@H]2O)(C(=O)[O-])C[C@H](O)[C@H]1NC(C)=O.CC(=O)SCCNC(=O)CCNC(=O)[C@H](O)C(C)(C)COP(=O)([O-])OP(=O)([O-])OC[C@H]1O[C@@H](N2C=NC3=C2N=CN=C3N)[C@H](O)[C@@H]1OP(=O)([O-])[O-]>>[H][C@@]1([C@H](OC(C)=O)[C@H](O)CO)O[C@](OP(=O)([O-])OC[C@H]2O[C@@H](N3C=CC(N)=NC3=O)[C@H](O)[C@@H]2O)(C(=O)[O-])C[C@H](O)[C@H]1NC(C)=O.CC(C)(COP(=O)([O-])OP(=O)([O-])OC[C@H]1O[C@@H](N2C=NC3=C2N=CN=C3N)[C@H](O)[C@@H]1OP(=O)([O-])[O-])[C@@H](O)C(=O)NCCC(=O)NCCS
Status: approved, chemically balanced.

Enzymes curated in Swiss-Prot (3 proteins, 3 organisms):
- Danio rerio (Zebrafish) (Brachydanio rerio): casd1, N-acetylneuraminate (7)9-O-acetyltransferase (Q1LW89; physiological direction left-to-right; by similarity)
- Homo sapiens (Human): CASD1, N-acetylneuraminate (7)9-O-acetyltransferase (Q96PB1; physiological direction left-to-right; curator inference; PMID:26169044)
- Mus musculus (Mouse): Casd1, N-acetylneuraminate (7)9-O-acetyltransferase (Q7TN73; physiological direction left-to-right; by similarity)

Literature: PMID:18677580, PMID:26169044

These participants make up RHEA:79555: CMP-N-acetyl-beta-neuraminate + acetyl-CoA = CMP-N-acetyl-7-O-acetyl-beta-neuraminate + CoA
